MNXR115929: glutamine-tRNA ligase

Reaction: an L-glutaminyl-[tRNAGln] + diphosphate + AMP = L-glutamine + ATP + a tRNAGln
Not balanced or not checked.
EC numbers: 6.1.1.18 (glutamine--tRNA ligase)

The same reaction in each source database:
- MetaCyc GLUTAMINE--TRNA-LIGASE-RXN: a tRNAGln + L-glutamine + ATP => an L-glutaminyl-[tRNAGln] + diphosphate + AMP
- ModelSEED rxn19832 (glutamine-tRNA ligase; GLUTAMINE--TRNA-LIGASE-RXN.c; GlnRS; L-glutamine:tRNAGln ligase (AMP-forming); glutamate-tRNA ligase; glutamine translase; glutamine-tRNA synthetase; glutaminyl ribonucleic acid; glutaminyl-tRNA synthetase; glutaminyl-transfer RNA synthetase; glutaminyl-transfer ribonucleate synthetase): ATP + L-Glutamine + GLN-tRNAs = PPi + AMP + H+ + Charged-GLN-tRNAs
